Major metabolic pathways including glycolysis, the tricarboxylic acid cycle, fatty acid synthesis, fatty acid oxidation, oxidative phosphorylation, and the pentose phosphate pathway and their interactions
Metabolism of Innate Immune Cells in Cancer. Ronan Talty, et al. Cancers (Basel). 2021 Feb;13(4):904. PMC7927092, Figure 1

An overview of the major metabolic pathways including glycolysis, the tricarboxylic acid cycle, fatty acid synthesis, fatty acid oxidation, oxidative phosphorylation, and the pentose phosphate pathway and their interactions. α-KG—alpha-ketoglutarate; FAO—fatty acid oxidation; GLUT—glucose transporter; LDH—lactate dehydrogenase; MCT—monocarboxylate transporter; PPP—pentose phosphate pathway; SLC27—Solute carrier family 27; TCA—tricarboxylic acid.

Automatic matches of the figure's words to Homo sapiens gene names (unchecked): LDHB, LDHC, LDHA
